Left side:
- glycodeoxycholate: CHEBI:82982; formula C26H42NO5, charge -1; SMILES C[C@H](CCC(=O)NCC(=O)[O-])[C@H]1CC[C@H]2[C@@H]3CC[C@@H]4C[C@H](O)CC[C@]4(C)[C@H]3C[C@H](O)[C@]12C
- 3'-phosphoadenylyl sulfate [3'-phosphonato-5'-adenylyl sulfate(4−)]: CHEBI:58339; formula C10H11N5O13P2S, charge -4; SMILES Nc1ncnc2c1ncn2[C@@H]1O[C@H](COP(=O)([O-])OS(=O)(=O)[O-])[C@@H](OP(=O)([O-])[O-])[C@H]1O
Right side:
- glycodeoxycholate 3-sulfate [3α-sulfoglycodeoxycholate(2−)]: CHEBI:195624; formula C26H41NO8S, charge -2; SMILES C[C@H](CCC(=O)NCC(=O)[O-])[C@H]1CC[C@H]2[C@@H]3CC[C@@H]4C[C@H](OS(=O)(=O)[O-])CC[C@]4(C)[C@H]3C[C@H](O)[C@]12C
- adenosine 3',5'-bisphosphate [adenosine 3',5'-bismonophosphate(4−)]: CHEBI:58343; formula C10H11N5O10P2, charge -4; SMILES Nc1ncnc2c1ncn2[C@@H]1O[C@H](COP(=O)([O-])[O-])[C@@H](OP(=O)([O-])[O-])[C@H]1O
- H(+) [hydron]: CHEBI:15378; formula H, charge 1; SMILES [H+]
Reaction SMILES (left to right): [H][C@]12CC[C@]3([H])[C@]([H])(C[C@H](O)[C@@]4(C)[C@@]3([H])CC[C@]4([H])[C@H](C)CCC(=O)NCC(=O)[O-])[C@@]1(C)CC[C@@H](O)C2.NC1=NC=NC2=C1N=CN2[C@@H]1O[C@H](COP(=O)([O-])OS(=O)(=O)[O-])[C@@H](OP(=O)([O-])[O-])[C@H]1O>>[H][C@]12CC[C@]3([H])[C@]([H])(C[C@H](O)[C@@]4(C)[C@@]3([H])CC[C@]4([H])[C@H](C)CCC(=O)NCC(=O)[O-])[C@@]1(C)CC[C@@H](OS(=O)(=O)[O-])C2.NC1=NC=NC2=C1N=CN2[C@@H]1O[C@H](COP(=O)([O-])[O-])[C@@H](OP(=O)([O-])[O-])[C@H]1O.[H+]
Status: approved, chemically balanced.

Enzymes curated in Swiss-Prot (5 proteins, 4 organisms):
- Homo sapiens (Human): SULT2A1, Sulfotransferase 2A1 (Q06520; physiological direction left-to-right; experimental; PMID:20102295)
- Rattus norvegicus (Rat): Sult2a1, Sulfotransferase 2A1 (P15709; physiological direction left-to-right; by similarity); Sult2a6, Sulfotransferase 2A6 (P22789; physiological direction left-to-right; experimental; PMID:2754334)
- Macaca fascicularis (Crab-eating macaque) (Cynomolgus monkey): SULT2A1, Sulfotransferase 2A1 (P52842; physiological direction left-to-right; by similarity)
- Mus musculus (Mouse): Sult2a1, Sulfotransferase 2A1 (P52843; physiological direction left-to-right; by similarity)

Literature: PMID:2754334, PMID:20102295

These participants make up RHEA:77207: glycodeoxycholate + 3'-phosphoadenylyl sulfate = glycodeoxycholate 3-sulfate + adenosine 3',5'-bisphosphate + H(+)
